Curated chemical-gene interactions, Comparative Toxicogenomics Database
Organism: Rattus norvegicus

Effects on cell and tissue processes:
- the compound results in decreased cAMP-dependent protein kinase activity, in Liver (PMID 9115691)

Compound: lupalbigenin (MeSH C000599967)
